EC 2.7.11.4, [3-methyl-2-oxobutanoate dehydrogenase (acetyl-transferring)] kinase (SABIO-RK enzyme)
Other names: ATP:[3-methyl-2-oxobutanoate dehydrogenase (acetyl-transferring)] phosphotransferase; BCK; BCKD kinase; BCODH kinase; branched-chain alpha-ketoacid dehydrogenase kinase; branched-chain 2-oxo acid dehydrogenase kinase; branched-chain keto acid dehydrogenase kinase; branched-chain oxo acid dehydrogenase kinase (phosphorylating); STK2
Class: Transferases > Transferring phosphorous-containing groups > Protein-serine/threonine kinases

Reactions measured:
- NAD+ + Coenzyme A + alpha-Ketovaline <-> NADH + H+ + CO2 + 2-Methylpropanoyl-CoA
- ATP + [3-Methyl-2-oxobutanoate dehydrogenase (lipoamide)] <-> ADP + [3-Methyl-2-oxobutanoate dehydrogenase (lipoamide)] phosphate
- ATP + BCKDH <-> ADP + BCKDH phosphorylated